Possible Homo sapiens genes, matched automatically to the figure's text: LCK, LAT, PLCG1, ATM, BLNK, DAO, BCR, SYK, BTK, LYN, TRAF6, TRADD, TRAF2, XIAP, TRIM25, LBP, CD14, TIRAP, MT-CO2, TLR4, IL1B, CNTF, NGF, TRAF3, LTA, LTB, LTBR, PARP1, IL19

Caption: The KEGG pathway maps [] represent the NF-ƙB signalling pathway in which DEG in (a) bovine macrophages infected with Nc-Spain1H and (b) Nc-Spain7 versus non-infected macrophages are highlighted. Upregulated genes are represented in red and downregulated genes are represented in green. The color intensity corresponds to the level of up- or downregulation. Results were obtained from three biological replicates for each condition
Paper: Neospora caninum infection induces an isolate virulence-dependent pro-inflammatory gene expression profile in bovine monocyte-derived macrophages. Marta García-Sánchez, et al. Parasit Vectors. 2020;13:374. PMC7382829, F6
Pathway figure: KEGG pathway maps  represent the NF-ƙB signalling pathway in which DEG in (a) bovine macrophages infected with Nc-Spain1H and (b) Nc-Spain7 versus non-infected macrophages are highlighted
